Complex: Methionine adenosyltransferase complex variant 3
Organism: Homo sapiens
Complex Portal accession: CPX-3169
Also called: metk1 complex; MAT III complex; AdoMet synthetase 3 complex; Methionine adenosyltransferase I/III; MAT-I/III
Assembly: Homodimer

Liver specific enzyme complex which catalyses the formation of S-adenosylmethionine from L-methionine and ATP. The reaction comprises of two steps that are both catalyzed by the same enzyme: formation of S-adenosylmethionine (AdoMet) and triphosphate, and subsequent hydrolysis of the triphosphate. Requires divalent cations for catalysis, and monovalent cations for activation. Plays an essential role in the preservation of the quiescent and differentiated status of the hepatocyte. MAT I is present in lower amounts than MAT III and is probably predominantly responsible for S-adenosylmethionine biosynthesis under normal conditions. At high methionine concentrations, MAT III, the predominant liver form, switches to a higher specific activity conformation (hysteretic behaviour) and rapidly eliminates methionine excess.

Gene Ontology: methionine adenosyltransferase activity (GO:0004478); ATP binding (GO:0005524); S-adenosylmethionine biosynthetic process (GO:0006556); methionine adenosyltransferase complex (GO:0048269)

Components:
MAT1A (S-adenosylmethionine synthase isoform type-1, UniProt Q00266), 2 copies

Disease: Brain demyelination due to methionine adenosyltransferase deficiency [Orphanet:168598]: a type of hypermethioninemia that is a very rare metabolic disorder resulting in isolated hepatic hypermethioninemia that is usually benign due to partial inactivation of enzyme activity. Rarely patients have been found to have an odd odor or neurological disorders such as brain demyelination.
EC: 2.5.1.6
Rhea reactions: RHEA:21080
Reactome: R-HSA-174395
PDB structures: 2obv, 8swa, 6sw6, 6sw5
Evidence: physical interaction evidence used in manual assertion (ECO:0000353); intact:EBI-24638673
References: PMID 12163144, PMID 37917677